Vdr-Med4 complex
Mus musculus, CORUM

Functions: regulation of RNA biosynthetic process; regulation of transcription, DNA-templated; protein binding
Purification: coimmunoprecipitation
Reference: PMID 16003322

Subunits (2):
- Med4 (mediator complex subunit 4): Mediator of RNA polymerase II transcription subunit 4
- Vdr (vitamin D (1,25-dihydroxyvitamin D3) receptor): Vitamin D3 receptor
